OGA
Organism: Homo sapiens
Modification: deglycosylation
Protein name: Protein O-GlcNAcase

Substrates and sites (the sources may list a subunit or partner of the modifying enzyme):
G6PD: Ser84 [SIGNOR; PMID 26399441]
PFKL: Ser529 [SIGNOR; PMID 26399441]
PFKM: Ser530 [SIGNOR; PMID 26399441]
PFKP: Ser540 [SIGNOR; PMID 26399441]